thioacridone
Homo sapiens, Comparative Toxicogenomics Database, MeSH C003440

Thioacridone results in decreased activity of protein:
- CDK4 (PMID 15724842)
